EC 3.5.1.138: LAQ hydrolase (BRENDA)

Protein in Homo sapiens: studied in [Yoshikawa 1996]
Substrates and products in Homo sapiens: lipoyl 4-aminobenzoate + H2O -> 4-aminobenzoate + (R)-lipoate [Yoshikawa 1996]; lipoyl-6-aminoquinoline + H2O -> 6-aminoquinoline + (R)-lipoate [Yoshikawa 1996]
KM in Homo sapiens: 0.1-2 mM for lipoyl-6-aminoquinoline (at pH 7.0 and 37°C) [Yoshikawa 1996]
Expression in Homo sapiens: up-regulated (the enzyme activity increases 4fold in liver cancer compared to non-cancer liver) [Yoshikawa 1996]
Source tissue in Homo sapiens: feces [Yoshikawa 1996]; liver [Yoshikawa 1996]; milk [Yoshikawa 1996]; telencephalon (present in grey matter of cerebrum, but not white matter) [Yoshikawa 1996]
Names used in Homo sapiens: LAQ hydrolase [Yoshikawa 1996]; lipoyl-X hydrolase [Yoshikawa 1996]

Protein in Sus scrofa: studied in [Yoshikawa 1996]
Substrates and products in Sus scrofa: lipoyl 4-aminobenzoate + H2O -> 4-aminobenzoate + (R)-lipoate [Yoshikawa 1996]; lipoyl-6-aminoquinoline + H2O -> 6-aminoquinoline + (R)-lipoate [Yoshikawa 1996]
Source tissue in Sus scrofa: serum [Yoshikawa 1996]
Names used in Sus scrofa: LAQ hydrolase [Yoshikawa 1996]; lipoyl-X hydrolase [Yoshikawa 1996]

References:
[Yoshikawa 1996] Yoshikawa, K.; Hayakawa, K.; Katsumata, N.; Tanaka, T.; Kimura, T.; Yamauchi, K. High-performance liquid chromatographic determination of lipoamidase (lipoyl-X hydrolase) activity with a novel substrate, lipoyl-6-aminoquinoline (1996), J. Chromatogr. B Biomed. Appl., 679, 41-47.